MNXR99438: fatty-acid-synthase---penta-methyl-hexacosanoic-acid

Reaction: (S)-methylmalonyl-CoA (MNXM1107904) + Tri-methyl lignoceric acid (MNXM4851) + 2 NADPH (MNXM738702) = CO2 (MNXM13) + 2 NADP(+) (MNXM5) + Penta-methyl hexacosanoate (MNXM6374) + CoA (MNXM727276) + H2O (WATER)
Not balanced or not checked.
Compounds:
- (S)-methylmalonyl-CoA (MNXM1107904; chebi:57327), C25H35N7O19P3S, charge -5, SMILES C[C@@H](C(=O)[O-])C(=O)SCCNC(=O)CCNC(=O)[C@H](O)C(C)(C)COP(=O)([O-])OP(=O)([O-])OC[C@H]1O[C@@H](N2C=NC3=C2N=CN=C3N)[C@H](O)[C@@H]1OP(=O)([O-])[O-]
- Tri-methyl lignoceric acid (MNXM4851; biggM:tamlgnc)
- NADPH (MNXM738702; chebi:57783), C21H26N7O17P3, charge -4, SMILES NC(=O)C1=CN([C@@H]2O[C@H](COP(=O)([O-])OP(=O)([O-])OC[C@H]3O[C@@H](N4C=NC5=C4N=CN=C5N)[C@H](OP(=O)([O-])[O-])[C@@H]3O)[C@@H](O)[C@H]2O)C=CC1
- CO2 (MNXM13; chebi:16526), CO2, charge 0, SMILES O=C=O
- NADP(+) (MNXM5; chebi:58349), C21H25N7O17P3, charge -3, SMILES NC(=O)C1=CC=C[N+]([C@@H]2O[C@H](COP(=O)([O-])OP(=O)([O-])OC[C@H]3O[C@@H](N4C=NC5=C4N=CN=C5N)[C@H](OP(=O)([O-])[O-])[C@@H]3O)[C@@H](O)[C@H]2O)=C1
- Penta-methyl hexacosanoate (MNXM6374; biggM:pmhexc)
- CoA (MNXM727276; chebi:57287), C21H32N7O16P3S, charge -4, SMILES CC(C)(COP(=O)([O-])OP(=O)([O-])OC[C@H]1O[C@@H](N2C=NC3=C2N=CN=C3N)[C@H](O)[C@@H]1OP(=O)([O-])[O-])[C@@H](O)C(=O)NCCC(=O)NCCS
- H2O (WATER; mnx:WATER), H2O, charge 0, SMILES [H]O[H]

The same reaction in each source database:
- BiGG FASm2401: CO2 CO2 + Coenzyme A + H2O H2O + 2 Nicotinamide adenine dinucleotide phosphate + Penta-methyl hexacosanoate = 3 H+ + (S)-Methylmalonyl-CoA + 2 Nicotinamide adenine dinucleotide phosphate - reduced + Tri-methyl lignoceric acid
- ModelSEED rxn10717 (fatty-acid-synthase---penta-methyl-hexacosanoic-acid; FASm2401; fatty acid synthase - penta-methyl hexacosanoic acid): 2 NADPH + 3 H+ + D-methylmalonyl-CoA + tri-methyl lignoceric acid = H2O + 2 NADP + CoA + CO2 + penta-methyl hexacosanoate
